Postendocytic sorting of receptors along the endolysosomal pathway
Reciprocal regulation of signaling and endocytosis: Implications for the evolving cancer cell. Sandra L. Schmid. J Cell Biol. 2017 Sep 4;216(9):2623-2632. PMC5584184, F3

Postendocytic sorting of receptors along the endolysosomal pathway. Nascent endocytic vesicles undergo multiple rounds of homotypic and heterotypic fusion at the cell periphery, forming Rab5-positive early endosomes bearing either EEA1 or APPL1 scaffold proteins. Receptors can either be recycled quickly from early endosomes in a Rab35- or Rab25-dependent manner, sorted into tubular structures that collect to form perinuclear recycling endosomes before returning the surface in a Rab11-dependent manner, or be retained in the vacuolar portion of early endosomes that migrate to the cell interior along microtubules while they mature into late endosomes in a Rab7-dependent manner. During endosome maturation, the ESCRT machinery selects ubiquitinated cargo for packaging into intraluminal vesicles forming multivesicular bodies that fuse with lysosomes, delivering their content for degradation. CIE, clathrin independent.

Candidate Homo sapiens genes, from OCR of the figure and alias matching: PI3, RAB35, EEA1, APPL1
